Variant: SC5D deficiency
KEGG variant 6309v1, Homo sapiens
Type: Loss of function
Gene: SC5D  sterol-C5-desaturase

## Variations
mutations; OmimVar: 602286

## Networks
Cholesterol biosynthesis (nt06034)

## Diseases
Lathosterolosis (H01281)

## References
Brunetti-Pierri N et al. Lathosterolosis, a novel multiple-malformation/mental retardation syndrome due to deficiency of 3beta-hydroxysteroid-delta5-desaturase. Am J Hum Genet 71:952-8 (2002) PMID:12189593
